Organism: Homo sapiens
Assembly: Heterodimer

Components:
BLZF1 (Golgin-45, UniProt Q9H2G9), 1 copy
GORASP2 (Golgi reassembly-stacking protein 2, UniProt Q9H8Y8), 1 copy

Evidence: physical interaction evidence used in manual assertion (ECO:0000353)
References: PMID 16489344, PMID 29225785

Complex: GRASP55-GM45 Golgi stacking complex
Complex Portal accession: CPX-6092
Also called: GRASP65-Golgin-45

Peripheral membrane complex that plays a key role in Golgi stacking. Each Golgi stack is formed by five to eight tightly aligned flattened cisternae, GRASP55-GM45 forms mitotically regulated trans-oligomers that act to hold adjacent Golgi cisternae into a stack, in particular the medial-trans-cisternae-Golgi network, which contain glycosylation enzymes and process cargo proteins and lipids.

Gene Ontology: cis-Golgi network (GO:0005801); Golgi organization (GO:0007030)